Pathway figure: ERK5 signaling gets XIAPed: a role for ubiquitin in the disassembly of a MAPK cascade
Paper: ERK5 signaling gets XIAPed: a role for ubiquitin in the disassembly of a MAPK cascade. Aileen M Klein, et al. EMBO J. 2014 Aug 18;33(16):1735-1736. PMC4195756, F1
Automatic matches of the figure's words to Homo sapiens gene names (unchecked): XIAP, MAP3K3, MAP2K5, MAPK7, MAP3K2

Caption: See text for details. MEKK2/3, mitogen-activated protein kinase kinase kinase 2/3; MEK5, mitogen-activated protein kinase kinase 5; ERK5, extracellular signal-regulated kinase 5; XIAP, X-linked inhibitor of apoptosis protein.
